6-formylindolo(3,2-b)carbazole
Xenopus laevis, Comparative Toxicogenomics Database, MeSH C111855

Interactions in context:
- 6-formylindolo(3,2-b)carbazole binds to and results in increased activity of AHR protein (PMID 22446828)
